MNXR176445: retinol isomerase (ambiguous)

Reaction: 11-cis-retinol (MNXM1363772) + Fatty-Acids (MNXM728578) = All-trans-Retinyl-Esters (MNXM491203) + H2O (WATER)
Not balanced or not checked.
Compounds:
- 11-cis-retinol (MNXM1363772; chebi:16302), C20H30O, charge 0, SMILES CC1=C(/C=C/C(C)=C/C=C\C(C)=C\CO)C(C)(C)CCC1
- Fatty-Acids (MNXM728578; seedM:cpd27058), CHO2*, charge 0, SMILES [*]C(=O)O[H]
- All-trans-Retinyl-Esters (MNXM491203; seedM:cpd22351), C21H29O2*, charge 0, SMILES [*]C(=O)OC/C=C(C)/C=C/C=C(C)/C=C/C1=C(C)CCCC1(C)C
- H2O (WATER; mnx:WATER), H2O, charge 0, SMILES [H]O[H]
EC numbers: 3.1.1.64 (retinoid isomerohydrolase)

The same reaction in each source database:
- ModelSEED rxn22992 (retinol isomerase (ambiguous); RPE65 (gene name); RXN-12550.c; all-trans-retinol isomerase:hydrolase (ambiguous); all-trans-retinyl ester acylhydrolase, 11-cis retinol forming; all-trans-retinyl-palmitate hydrolase (ambiguous); all-trans-retinylester 11-cis isomerohydrolase; retinoid isomerohydrolase): H2O + All-trans-Retinyl-Esters = H+ + 11-cis-Retinol + Fatty-Acids
